MEAF6: pathway-derived functional interactions
Reactome functional interaction network. Organism: Homo sapiens.

- MEAF6 acts on [catalysis] H3C1, H4C1.
- MEAF6 is acted on by [expression control] CTCFL.
- MEAF6 is functionally linked, without direction, to [catalysis, inhibition] AKT1.
- MEAF6 is functionally linked, without direction, to [same complex, shared input] PML, TP53.
- MEAF6 is functionally linked, without direction, to [same complex] ACTB, ACTL6A, BRD8, BRPF1, DMAP1, EP400, EPC1, ING3, ING4, ING5, JADE1, KAT5, KAT6A, KAT6B, KAT7, MORF4L1, MORF4L2, MRGBP, RUVBL1, RUVBL2, TRRAP, VPS72, YEATS4.